Tetrahydrofolate interconversion in Campylobacter jejuni subsp. jejuni serotype O:23/36 (strain 81-176)

Class: One-carbon metabolism

Member: Bifunctional protein FolD, gene folD (CJJ81176_0871), UniProt A1VZJ8, EC 1.5.1.5, 3.5.4.9
  (6R)-5,10-methylene-5,6,7,8-tetrahydrofolate + NADP(+) = (6R)-5,10-methenyltetrahydrofolate + NADPH [RHEA:22812]
  (6R)-5,10-methenyltetrahydrofolate + H2O = (6R)-10-formyltetrahydrofolate + H(+) [RHEA:23700]
  Function: Catalyzes the oxidation of 5,10-methylenetetrahydrofolate to 5,10-methenyltetrahydrofolate and then the hydrolysis of 5,10-methenyltetrahydrofolate to 10-formyltetrahydrofolate.
  Evidence for the pathway: by sequence model
Member: Serine hydroxymethyltransferase, gene glyA (CJJ81176_0425), UniProt A1VYC2, EC 2.1.2.1
  (6R)-5,10-methylene-5,6,7,8-tetrahydrofolate + glycine + H2O = (6S)-5,6,7,8-tetrahydrofolate + L-serine [RHEA:15481]
  Cofactors: pyridoxal 5'-phosphate
  Location: Cytoplasm
  Function: Catalyzes the reversible interconversion of serine and glycine with tetrahydrofolate (THF) serving as the one-carbon carrier. This reaction serves as the major source of one-carbon groups required for the biosynthesis of purines, thymidylate, methionine, and other important biomolecules. Also exhibits THF-independent aldolase activity toward beta-hydroxyamino acids, producing glycine and aldehydes, via a retro-aldol mechanism.
  Evidence for the pathway: by sequence model
